Ortholog: MFS transporter, SP family, solute carrier family 2 (facilitated glucose/fructose transporter), member 5
KEGG ortholog K08143
Symbol: SLC2A5, GLUT5

Pathways
  Carbohydrate digestion and absorption (map04973)

Functional classification
  KEGG Orthology (KO) > Brite Hierarchies > Protein families: signaling and cellular processes > Transporters
  Transporters > Solute carrier family (SLC) > SLC2: Facilitative GLUT transporter
  Transporters > Major facilitator superfamily (MFS) > Sugar transporters > Sugar porter (SP) family

Genes in model organisms
  Homo sapiens (human): SLC2A5
  Mus musculus (house mouse): Slc2a5
  Rattus norvegicus (rat): Slc2a5
  Danio rerio (zebrafish): slc2a5

Cross-references
  GO: 0005353 0005355
  TC: 2.A.1.1.13

References
  Kayano T et al. Human facilitative glucose transporters. Isolation, functional characterization, and gene localization of cDNAs encoding an isoform (GLUT5) expressed in small intestine, kidney, muscle, and adipose tissue and an unusual glucose transporter  pseudogene-like sequence (GLUT6). J Biol Chem 265:13276-82 (1990) PMID:1695905
  Douard V and Ferraris RP. Regulation of the fructose transporter GLUT5 in health and disease. Am J Physiol Endocrinol Metab 295:E227-37 (2008) doi:10.1152/ajpendo.90245.2008
  Barone S et al. Slc2a5 (Glut5) is essential for the absorption of fructose in the intestine and generation of fructose-induced hypertension. J Biol Chem 284:5056-66 (2009) doi:10.1074/jbc.M808128200
